Lipopolysaccharides (part 38 of 46)
Homo sapiens, Comparative Toxicogenomics Database, MeSH D008070

- Buthionine Sulfoximine promotes the reaction [Lipopolysaccharides results in increased secretion of TNF protein] (PMID 18755394)
- Butylated Hydroxytoluene inhibits the reaction [Lipopolysaccharides results in increased expression of TNF mRNA] (PMID 9721806)
- Butylated Hydroxytoluene inhibits the reaction [Lipopolysaccharides results in increased expression of TNF protein] (PMID 9721806)
- [Cadmium Chloride co-treated with Lipopolysaccharides] results in increased expression of TNF mRNA (PMID 26809137)
- Cadmium promotes the reaction [Lipopolysaccharides results in increased expression of TNF mRNA] (PMID 27496894)
- Cadmium promotes the reaction [Lipopolysaccharides results in increased secretion of TNF protein] (PMID 27496894)
- Calcifediol inhibits the reaction [Lipopolysaccharides results in increased expression of TNF mRNA] (PMID 11135059)
- Calcifediol inhibits the reaction [Lipopolysaccharides results in increased expression of TNF protein] (PMID 11135059)
- Calcitriol inhibits the reaction [Lipopolysaccharides results in increased expression of TNF mRNA] (PMID 11135059)
- Calcitriol inhibits the reaction [Lipopolysaccharides results in increased expression of TNF protein] (PMID 11135059)
- Calcitriol promotes the reaction [Lipopolysaccharides results in increased expression of TNF mRNA] (PMID 1450407)
- Calcitriol promotes the reaction [Lipopolysaccharides results in increased expression of TNF protein] (PMID 1450407)
- candesartan inhibits the reaction [Lipopolysaccharides results in increased expression of TNF mRNA] (PMID 22124178)
- candesartan inhibits the reaction [Lipopolysaccharides results in increased secretion of TNF protein] (PMID 22124178)
- Cannabidiol analog inhibits the reaction [Lipopolysaccharides results in increased secretion of TNF protein] (PMID 30796934)
- Cannabidiol inhibits the reaction [Lipopolysaccharides results in increased secretion of TNF protein] (PMID 30796934, 32345916)
- Capsaicin promotes the reaction [Lipopolysaccharides results in increased secretion of TNF protein] (PMID 30244119)
- Carvedilol inhibits the reaction [Lipopolysaccharides results in increased expression of TNF protein] (PMID 15229385)
- catalpol inhibits the reaction [Lipopolysaccharides results in increased expression of TNF protein] (PMID 37436358)
- Catechin analog inhibits the reaction [Lipopolysaccharides results in increased secretion of TNF protein] (PMID 26187476)
- CEP-11004 inhibits the reaction [Lipopolysaccharides results in increased secretion of TNF protein] (PMID 17698565)
- Chitosan inhibits the reaction [Lipopolysaccharides results in increased secretion of TNF protein] (PMID 21329777)
- Chloroquine inhibits the reaction [Lipopolysaccharides results in increased secretion of TNF protein] (PMID 9002011)
- Chromium promotes the reaction [Lipopolysaccharides results in increased secretion of TNF protein] (PMID 8968517)
- chrysin inhibits the reaction [Lipopolysaccharides results in increased expression of TNF mRNA] (PMID 34774662)
- cicaprost inhibits the reaction [Lipopolysaccharides results in increased expression of TNF] (PMID 9298541)
- [Cilostazol co-treated with Probucol] inhibits the reaction [Lipopolysaccharides results in increased expression of TNF protein] (PMID 19967051)
- Cilostazol inhibits the reaction [Lipopolysaccharides results in increased expression of TNF protein] (PMID 20131233)
- Cimetidine inhibits the reaction [Dimaprit inhibits the reaction [Lipopolysaccharides results in increased expression of TNF protein]] (PMID 9088875)
- cinnamaldehyde inhibits the reaction [[Lipopolysaccharides co-treated with Tetradecanoylphorbol Acetate] results in increased secretion of TNF protein] (PMID 21807015)
- Ciprofloxacin inhibits the reaction [Lipopolysaccharides results in increased secretion of TNF protein] (PMID 16939481)
- clothianidin inhibits the reaction [Lipopolysaccharides results in increased expression of TNF mRNA] (PMID 29044138)
- clothianidin inhibits the reaction [Lipopolysaccharides results in increased secretion of TNF protein] (PMID 29044138)
- coagulin-L inhibits the reaction [Lipopolysaccharides results in increased expression of TNF protein] (PMID 27568862)
- coagulin-L inhibits the reaction [Lipopolysaccharides results in increased secretion of TNF protein] (PMID 27568862)
- cobaltiprotoporphyrin inhibits the reaction [Lipopolysaccharides results in increased expression of TNF protein] (PMID 20131233)
- Colforsin inhibits the reaction [3,4-dihydroxyphenylethanol promotes the reaction [Lipopolysaccharides results in increased secretion of TNF protein]] (PMID 25866079)
- Colforsin inhibits the reaction [Lipopolysaccharides results in increased secretion of TNF protein] (PMID 20388727)
- Copper promotes the reaction [Lipopolysaccharides results in increased secretion of TNF protein] (PMID 2107032)
- cordycepin inhibits the reaction [Lipopolysaccharides results in increased expression of TNF mRNA] (PMID 28962083)
- CRT 0066101 inhibits the reaction [Lipopolysaccharides results in increased expression of TNF mRNA] (PMID 37182445)
- CRT 0066101 inhibits the reaction [Lipopolysaccharides results in increased secretion of TNF protein] (PMID 37182445)
- Curcumin inhibits the reaction [Lipopolysaccharides results in increased secretion of TNF protein] (PMID 18357586)
- curdlan affects the reaction [Lipopolysaccharides results in increased secretion of TNF protein] (PMID 21329777)
- Cyclic AMP inhibits the reaction [Lipopolysaccharides results in increased expression of TNF protein] (PMID 23566200)
- cyclocurcumin inhibits the reaction [Lipopolysaccharides results in increased expression of TNF protein] (PMID 28339004)
- Cyclosporine inhibits the reaction [Lipopolysaccharides results in increased expression of TNF protein] (PMID 11169223)
- daphnetin inhibits the reaction [Lipopolysaccharides results in increased secretion of TNF protein] (PMID 37209277)
- Dasatinib inhibits the reaction [Lipopolysaccharides results in increased secretion of TNF protein] (PMID 17684099)
- Deferoxamine inhibits the reaction [Lipopolysaccharides results in increased expression of TNF mRNA] (PMID 9851740)
- denbufylline inhibits the reaction [Lipopolysaccharides results in increased expression of TNF protein] (PMID 8937731)
- Deoxycholic Acid inhibits the reaction [Lipopolysaccharides results in increased expression of TNF protein] (PMID 23566200)
- [Dexamethasone co-treated with Albuterol] inhibits the reaction [Lipopolysaccharides results in increased secretion of TNF protein] (PMID 20388727)
- Dexamethasone inhibits the reaction [Lipopolysaccharides results in increased expression of TNF mRNA] (PMID 20388727, 9068814)
- Dexamethasone inhibits the reaction [Lipopolysaccharides results in increased expression of TNF protein] (PMID 27568862, 34197882, 34500009)
- Dexamethasone inhibits the reaction [Lipopolysaccharides results in increased secretion of TNF protein] (PMID 15337792, 20388727, 27568862)
- [diethyl phthalate co-treated with Lipopolysaccharides] results in decreased expression of TNF protein (PMID 36113621)
- Dimaprit inhibits the reaction [Lipopolysaccharides results in increased expression of TNF protein] (PMID 12538815, 9088875)
- dimethylacetamide inhibits the reaction [Lipopolysaccharides results in increased secretion of TNF protein] (PMID 27782292)
- Dinoprostone inhibits the reaction [3,4-dihydroxyphenylethanol promotes the reaction [Lipopolysaccharides results in increased expression of TNF mRNA]] (PMID 25866079)
- Dinoprostone inhibits the reaction [3,4-dihydroxyphenylethanol promotes the reaction [Lipopolysaccharides results in increased secretion of TNF protein]] (PMID 25866079)
- Dinoprostone inhibits the reaction [Indomethacin inhibits the reaction [Roflumilast inhibits the reaction [Lipopolysaccharides results in increased secretion of TNF protein]]] (PMID 21913898)
- Dinoprostone inhibits the reaction [Lipopolysaccharides results in increased expression of TNF] (PMID 9298541)
- Dinoprostone inhibits the reaction [Lipopolysaccharides results in increased secretion of TNF protein] (PMID 15379866, 20388727, 21913898)
- Dinoprostone promotes the reaction [Roflumilast inhibits the reaction [Lipopolysaccharides results in increased secretion of TNF protein]] (PMID 21913898)
- Dinoprostone promotes the reaction [roflumilast N-oxide inhibits the reaction [Lipopolysaccharides results in increased secretion of TNF protein]] (PMID 21913898)
- [Disulfiram co-treated with Zinc Sulfate] inhibits the reaction [Lipopolysaccharides results in increased secretion of TNF protein] (PMID 32712770)
- Disulfiram inhibits the reaction [[Lipopolysaccharides co-treated with Adenosine Triphosphate] results in increased secretion of TNF protein] (PMID 33851234)
- Disulfiram promotes the reaction [Lipopolysaccharides results in increased secretion of TNF protein] (PMID 32712770)
- Docosahexaenoic Acids analog inhibits the reaction [Lipopolysaccharides results in increased expression of TNF mRNA] (PMID 25586183)
- doramapimod inhibits the reaction [Lipopolysaccharides results in increased expression of TNF protein] (PMID 28629242)
- dorsomorphin inhibits the reaction [Berberine inhibits the reaction [Lipopolysaccharides results in increased expression of TNF mRNA]] (PMID 40010574)
- dorsomorphin inhibits the reaction [Berberine inhibits the reaction [Lipopolysaccharides results in increased expression of TNF protein]] (PMID 40010574)
- Doxycycline inhibits the reaction [Lipopolysaccharides results in increased expression of TNF mRNA] (PMID 25977597)
- Eicosapentaenoic Acid inhibits the reaction [Lipopolysaccharides results in increased expression of TNF mRNA] (PMID 15684433)
- epicatechin gallate inhibits the reaction [Lipopolysaccharides results in increased secretion of TNF protein] (PMID 26187476)
- [epigallocatechin gallate co-treated with gallocatechol co-treated with epicatechin gallate co-treated with Catechin analog] inhibits the reaction [Lipopolysaccharides results in increased secretion of TNF protein] (PMID 26187476)
- epigallocatechin gallate inhibits the reaction [Lipopolysaccharides results in increased secretion of TNF protein] (PMID 26187476)
- Epinephrine inhibits the reaction [Lipopolysaccharides results in increased expression of TNF protein] (PMID 10588509)
- [Ethanol co-treated with Lipopolysaccharides] results in increased expression of TNF mRNA (PMID 28964808)
- [Ethinyl Estradiol co-treated with Lipopolysaccharides] results in increased expression of TNF protein (PMID 36113621)
- ethyl 6-(N-(2-chloro-4-fluorophenyl)sulfamoyl)cyclohex-1-ene-1-carboxylate inhibits the reaction [Lipopolysaccharides results in increased secretion of TNF protein] (PMID 16373689)
- Ethylmercury Compounds inhibits the reaction [Lipopolysaccharides results in increased secretion of TNF protein] (PMID 20600710)
- Eucalyptol inhibits the reaction [Lipopolysaccharides results in increased expression of TNF mRNA] (PMID 23872422, 26207629)
- Eugenol inhibits the reaction [[Lipopolysaccharides co-treated with Tetradecanoylphorbol Acetate] results in increased secretion of TNF protein] (PMID 21807015)
- Eugenol inhibits the reaction [Lipopolysaccharides results in increased expression of and results in increased secretion of TNF protein] (PMID 17509409)
- Eugenol inhibits the reaction [Lipopolysaccharides results in increased expression of TNF mRNA] (PMID 17509409)
- Famotidine inhibits the reaction [Histamine inhibits the reaction [Lipopolysaccharides results in increased expression of TNF protein]] (PMID 12538815)
- Fatty Acids, Unsaturated inhibits the reaction [Lipopolysaccharides results in increased expression of TNF mRNA] (PMID 15684433)
- Fluorocarbons inhibits the reaction [Lipopolysaccharides results in increased secretion of TNF protein] (PMID 21933601)
- Flutamide inhibits the reaction [[Lipopolysaccharides co-treated with Dehydroepiandrosterone] results in increased secretion of TNF protein] (PMID 27239218)
- gallocatechol inhibits the reaction [Lipopolysaccharides results in increased secretion of TNF protein] (PMID 26187476)
- Genistein inhibits the reaction [Lipopolysaccharides results in increased expression of TNF mRNA] (PMID 10653605)
- Genistein inhibits the reaction [Lipopolysaccharides results in increased expression of TNF protein] (PMID 10653605)
- Gentamicins inhibits the reaction [Lipopolysaccharides results in increased expression of TNF protein] (PMID 17699551)
- Gentamicins promotes the reaction [Lipopolysaccharides results in increased expression of TNF mRNA] (PMID 17699551)
- ginsenoside Rg1 inhibits the reaction [Lipopolysaccharides results in increased secretion of TNF protein] (PMID 30918470)
- Gliotoxin inhibits the reaction [Lipopolysaccharides results in increased expression of TNF mRNA] (PMID 10653605)
- glucosamine 6-O-sulfate inhibits the reaction [Lipopolysaccharides results in increased expression of TNF mRNA] (PMID 21877189)
- glucosamine 6-O-sulfate inhibits the reaction [Lipopolysaccharides results in increased expression of TNF protein] (PMID 21877189)
- glucosamine 6-O-sulfate inhibits the reaction [Lipopolysaccharides results in increased secretion of TNF protein] (PMID 21877189)
- Glucosamine promotes the reaction [Lipopolysaccharides results in increased expression of TNF mRNA] (PMID 38437956)
- [Glucose co-treated with Lipopolysaccharides] results in decreased expression of TNF protein (PMID 20200188)
- Glutathione inhibits the reaction [Thimerosal inhibits the reaction [Lipopolysaccharides results in increased secretion of TNF protein]] (PMID 17079650)
- GW 7845 inhibits the reaction [Lipopolysaccharides results in increased secretion of TNF protein] (PMID 12670479)
- herbimycin inhibits the reaction [Lipopolysaccharides results in increased expression of TNF mRNA] (PMID 10653605)
- herbimycin inhibits the reaction [Lipopolysaccharides results in increased expression of TNF protein] (PMID 10653605)
- Hesperidin inhibits the reaction [Lipopolysaccharides results in increased secretion of TNF protein] (PMID 17400256)
- Histamine inhibits the reaction [Lipopolysaccharides results in increased expression of TNF protein] (PMID 12538815, 14499251)
- honokiol inhibits the reaction [Lipopolysaccharides results in increased expression of TNF protein] (PMID 21147091)
- Hydrocortisone inhibits the reaction [Lipopolysaccharides affects the expression of TNF mRNA] (PMID 26481333)
- Hydroxychloroquine inhibits the reaction [Lipopolysaccharides results in increased secretion of TNF protein] (PMID 9002011)
- hydroxysafflor yellow A inhibits the reaction [Lipopolysaccharides results in increased expression of TNF mRNA] (PMID 22007554)
- iberogast inhibits the reaction [Lipopolysaccharides results in increased secretion of TNF protein] (PMID 19196500)
- Ibuprofen inhibits the reaction [Lipopolysaccharides results in increased expression of TNF protein] (PMID 10328874)
- Ibuprofen inhibits the reaction [Lipopolysaccharides results in increased secretion of TNF protein] (PMID 9890559)
- Imatinib Mesylate inhibits the reaction [Lipopolysaccharides results in increased secretion of TNF protein] (PMID 17684099)
- imeglimin inhibits the reaction [Lipopolysaccharides results in increased secretion of TNF protein] (PMID 38677784)
- Indinavir inhibits the reaction [Lipopolysaccharides results in increased secretion of TNF protein] (PMID 15388451)
- Indomethacin inhibits the reaction [Roflumilast inhibits the reaction [Lipopolysaccharides results in increased secretion of TNF protein]] (PMID 21913898)
- Indomethacin promotes the reaction [Lipopolysaccharides results in increased secretion of TNF protein] (PMID 10772282, 15379866)
- Isoproterenol inhibits the reaction [Lipopolysaccharides results in increased expression of TNF mRNA] (PMID 8096834)
- isosakuranetin inhibits the reaction [Lipopolysaccharides results in increased secretion of TNF protein] (PMID 28013186)
- kaempferol inhibits the reaction [Lipopolysaccharides results in increased secretion of TNF protein] (PMID 28711657)
- Ketamine inhibits the reaction [Lipopolysaccharides results in increased expression of TNF protein] (PMID 15720977)
- Ketoconazole inhibits the reaction [Calcifediol inhibits the reaction [Lipopolysaccharides results in increased expression of TNF mRNA]] (PMID 11135059)
- Ketoconazole inhibits the reaction [Calcifediol inhibits the reaction [Lipopolysaccharides results in increased expression of TNF protein]] (PMID 11135059)
- KR-31612 inhibits the reaction [Lipopolysaccharides results in increased expression of TNF protein] (PMID 11805214)
- Lactulose inhibits the reaction [Lipopolysaccharides results in increased expression of TNF protein] (PMID 2311978)
- [Lipopolysaccharides co-treated with 2,3-bis(4-hydroxyphenyl)-propionitrile] results in increased secretion of TNF protein (PMID 30445053)
- [Lipopolysaccharides co-treated with 4,4',4''-(4-propyl-((1)H)-pyrazole-1,3,5-triyl) tris-phenol] results in increased secretion of TNF protein (PMID 30445053)
- [Lipopolysaccharides co-treated with Adenosine Triphosphate] results in increased secretion of TNF protein (PMID 33851234)
- [Lipopolysaccharides co-treated with Dehydroepiandrosterone] results in increased secretion of TNF protein (PMID 27239218)
- [Lipopolysaccharides co-treated with Diethylstilbestrol] results in increased secretion of TNF protein (PMID 32328699)
- [Lipopolysaccharides co-treated with Dihydrotestosterone] results in increased secretion of TNF protein (PMID 27239218)
- [Lipopolysaccharides co-treated with Estradiol] results in increased secretion of TNF protein (PMID 32328699)
- [Lipopolysaccharides co-treated with Nicotine] results in increased expression of TNF mRNA (PMID 23199342)
- [Lipopolysaccharides co-treated with Nicotine] results in increased secretion of TNF protein (PMID 23199342)
- [Lipopolysaccharides co-treated with Particulate Matter] results in decreased expression of TNF protein (PMID 22345648)
- [Lipopolysaccharides co-treated with Silicon Dioxide] results in increased secretion of TNF protein (PMID 30414920)
- [Lipopolysaccharides co-treated with Testosterone] results in increased secretion of TNF protein (PMID 27239218)
- [Lipopolysaccharides co-treated with Tetradecanoylphorbol Acetate] results in increased expression of TNF mRNA (PMID 9122163)
- [Lipopolysaccharides co-treated with Tetradecanoylphorbol Acetate] results in increased expression of TNF protein (PMID 17051331)
- [Lipopolysaccharides co-treated with Tetradecanoylphorbol Acetate] results in increased secretion of TNF protein (PMID 21807015)
- [Lipopolysaccharides co-treated with Vehicle Emissions] results in decreased expression of TNF protein (PMID 22345648)
- [Lipopolysaccharides co-treated with Zearalenone] results in increased secretion of TNF protein (PMID 32328699)
- Lipopolysaccharides inhibits the reaction [dimethylarsinous acid results in increased expression of TNF mRNA] (PMID 24140498)
- Lipopolysaccharides inhibits the reaction [dimethylarsinous acid results in increased secretion of TNF protein] (PMID 24140498)
- Lipopolysaccharides inhibits the reaction [monomethylarsonous acid results in increased expression of TNF mRNA] (PMID 24140498)
- Lipopolysaccharides inhibits the reaction [monomethylarsonous acid results in increased secretion of TNF protein] (PMID 24140498)
- Lipopolysaccharides promotes the reaction [Acrolein results in increased expression of TNF mRNA] (PMID 36055550)
- Lipopolysaccharides promotes the reaction [Arsenic Trioxide results in increased expression of TNF mRNA] (PMID 24140498)
- Lipopolysaccharides promotes the reaction [Arsenic Trioxide results in increased secretion of TNF protein] (PMID 24140498)
- Lipopolysaccharides promotes the reaction [Copper results in increased secretion of TNF protein] (PMID 2107032)
- Lipopolysaccharides promotes the reaction [Nanotubes, Carbon results in increased expression of TNF protein] (PMID 27475286)
- Lipopolysaccharides promotes the reaction [Zinc results in increased secretion of TNF protein] (PMID 2107032)
- Lipopolysaccharides results in increased expression of and results in increased secretion of TNF protein (PMID 10328874, 17509409, 21035309)
- lipoxin A4 inhibits the reaction [Lipopolysaccharides results in increased expression of TNF mRNA] (PMID 21575454, 23063943)
- lipoxin A4 inhibits the reaction [Lipopolysaccharides results in increased secretion of TNF protein] (PMID 21575454, 23063943)
- Lithocholic Acid inhibits the reaction [Lipopolysaccharides results in increased expression of TNF protein] (PMID 23566200)
- lixisenatide inhibits the reaction [Lipopolysaccharides results in increased expression of TNF mRNA] (PMID 38229325)
- lixisenatide inhibits the reaction [Lipopolysaccharides results in increased secretion of TNF protein] (PMID 38229325)
- Losartan affects the reaction [Lipopolysaccharides results in increased secretion of TNF protein] (PMID 22124178)
- Losartan inhibits the reaction [Lipopolysaccharides results in increased expression of TNF mRNA] (PMID 22124178)
- mancozeb inhibits the reaction [Lipopolysaccharides results in increased expression of TNF mRNA] (PMID 16112155)
- mancozeb inhibits the reaction [Lipopolysaccharides results in increased secretion of TNF protein] (PMID 15893782, 16112155)
- manoalide inhibits the reaction [Lipopolysaccharides results in increased expression of TNF protein] (PMID 7575673)
- Meclofenamic Acid inhibits the reaction [Lipopolysaccharides results in increased expression of TNF protein] (PMID 10328874)
- Mercuric Chloride promotes the reaction [Lipopolysaccharides results in increased secretion of TNF protein] (PMID 20049214)
- Mercury promotes the reaction [Lipopolysaccharides results in increased secretion of TNF protein] (PMID 20600710)
- methyllycaconitine inhibits the reaction [Nicotine inhibits the reaction [Lipopolysaccharides results in increased secretion of TNF mRNA]] (PMID 21606497)
- Mifepristone inhibits the reaction [[diethyl phthalate co-treated with Lipopolysaccharides] results in decreased expression of TNF protein] (PMID 36113621)
- Mifepristone inhibits the reaction [[perfluorooctane sulfonic acid co-treated with Lipopolysaccharides] results in decreased expression of TNF protein] (PMID 36113621)
- Milrinone inhibits the reaction [Lipopolysaccharides results in increased expression of TNF protein] (PMID 8937731)
- Misoprostol inhibits the reaction [Lipopolysaccharides results in increased expression of TNF] (PMID 9298541)
- monophosphoryl lipid A inhibits the reaction [USP18 protein inhibits the reaction [Lipopolysaccharides results in increased secretion of TNF protein]] (PMID 33930521)
- N-(1-(3-chloro-4-hydroxyphenyl)-3-(1,1-dimethylethyl)-1H-pyrazol-5-yl)-N'-((2-((3-(2-((2-hydroxyethyl)thio)phenyl)-1,2,4-triazolo(4,3-a)pyridin-6-yl)thio)phenyl)methyl)-urea inhibits the reaction [Lipopolysaccharides results in increased expression of TNF protein] (PMID 21888439)
- N-(2-cyclohexyloxy-4-nitrophenyl)methanesulfonamide promotes the reaction [Lipopolysaccharides results in increased secretion of TNF protein] (PMID 15379866)
- Naloxone inhibits the reaction [Lipopolysaccharides results in increased expression of TNF protein] (PMID 17084265)
- Naphthyridines analog affects the reaction [Lipopolysaccharides results in increased expression of TNF protein] (PMID 21999461)
- N''-cyano-N-(6-amino-3,4-dihydro-3-hydroxy-2-methyl-2-dimethoxymethyl-2H-benzopyran-4-yl)-N'-benzylguanidine inhibits the reaction [Lipopolysaccharides results in increased expression of TNF protein] (PMID 11805214)
- Nelfinavir inhibits the reaction [Lipopolysaccharides results in increased secretion of TNF protein] (PMID 15388451)
- Nicotine inhibits the reaction [Lipopolysaccharides results in increased secretion of TNF protein] (PMID 21606497)
- Nicotine promotes the reaction [Lipopolysaccharides results in increased secretion of TNF protein] (PMID 29673796)
- notoginsenoside R1 inhibits the reaction [Lipopolysaccharides results in increased expression of TNF protein] (PMID 9102164)
- obeticholic acid inhibits the reaction [Lipopolysaccharides results in increased secretion of TNF protein] (PMID 21242261)
- oxybutynin inhibits the reaction [Lipopolysaccharides results in increased expression of TNF mRNA] (PMID 38009396)
- oxybutynin inhibits the reaction [Lipopolysaccharides results in increased expression of TNF protein] (PMID 38009396)
- Oxycodone inhibits the reaction [Lipopolysaccharides results in increased expression of TNF protein] (PMID 39358233)
- [Oxygen deficiency co-treated with Lipopolysaccharides] promotes the reaction [Ibuprofen results in increased expression of TNF protein] (PMID 15263833)
- Pentoxifylline inhibits the reaction [Lipopolysaccharides results in increased expression of TNF protein] (PMID 7769305)
- [perfluorooctane sulfonic acid co-treated with Lipopolysaccharides] results in decreased expression of TNF protein (PMID 36113621)
- perfluorooctane sulfonic acid inhibits the reaction [Lipopolysaccharides results in increased expression of TNF mRNA] (PMID 21075133)
- perfluorooctane sulfonic acid inhibits the reaction [Lipopolysaccharides results in increased secretion of TNF protein] (PMID 21075133)
- perfluorooctanoic acid inhibits the reaction [Lipopolysaccharides results in increased expression of TNF mRNA] (PMID 21075133)
- perfluorooctanoic acid inhibits the reaction [Lipopolysaccharides results in increased secretion of TNF protein] (PMID 21075133)
- Phenylbutazone inhibits the reaction [Lipopolysaccharides results in increased expression of TNF protein] (PMID 10328874)
- pimobendan inhibits the reaction [Lipopolysaccharides results in increased expression of TNF protein] (PMID 9004165)
- Piroxicam inhibits the reaction [Lipopolysaccharides results in increased expression of TNF protein] (PMID 10328874)
- Plant Extracts affects the reaction [Lipopolysaccharides affects the expression of TNF mRNA] (PMID 28070326)
- Plant Extracts inhibits the reaction [Lipopolysaccharides results in increased expression of TNF mRNA] (PMID 24001438)
- Plant Extracts inhibits the reaction [Lipopolysaccharides results in increased expression of TNF protein] (PMID 21840424)
- Plant Extracts inhibits the reaction [Lipopolysaccharides results in increased secretion of TNF protein] (PMID 29217270)
- poncirin inhibits the reaction [Lipopolysaccharides results in increased secretion of TNF protein] (PMID 28013186)
- Procaterol inhibits the reaction [Lipopolysaccharides results in increased secretion of TNF protein] (PMID 20388727)
- procyanidin B1 inhibits the reaction [Lipopolysaccharides results in increased expression of and results in increased secretion of TNF protein] (PMID 26037075)
- [Progesterone co-treated with Lipopolysaccharides] results in increased expression of TNF protein (PMID 16318612)
- prolinedithiocarbamate inhibits the reaction [Lipopolysaccharides results in increased expression of TNF mRNA] (PMID 27578021)
- pyrrolidine dithiocarbamic acid inhibits the reaction [Lipopolysaccharides results in increased expression of TNF mRNA] (PMID 10653605)
- pyrrolidine dithiocarbamic acid inhibits the reaction [Lipopolysaccharides results in increased secretion of TNF protein] (PMID 11699074, 16112155, 30796934)
- Quercetin inhibits the reaction [Lipopolysaccharides results in increased expression of TNF mRNA] (PMID 17929310)
- quinoline analog inhibits the reaction [Lipopolysaccharides results in increased expression of TNF protein] (PMID 16973359)
- Ranitidine inhibits the reaction [Histamine inhibits the reaction [Lipopolysaccharides results in increased expression of TNF protein]] (PMID 12538815)
- Resveratrol analog inhibits the reaction [Lipopolysaccharides results in increased secretion of TNF protein] (PMID 26335192)
- Resveratrol inhibits the reaction [[Lipopolysaccharides co-treated with Nicotine] results in increased expression of TNF mRNA] (PMID 23199342)
- Resveratrol inhibits the reaction [[Lipopolysaccharides co-treated with Nicotine] results in increased secretion of TNF protein] (PMID 23199342)
- Resveratrol inhibits the reaction [Lipopolysaccharides results in increased expression of TNF mRNA] (PMID 17929310, 24707119, 38437956)
- Resveratrol inhibits the reaction [Lipopolysaccharides results in increased expression of TNF protein] (PMID 22493042)
- Resveratrol inhibits the reaction [Lipopolysaccharides results in increased secretion of TNF protein] (PMID 20844277)
- Resveratrol promotes the reaction [Lipopolysaccharides results in increased secretion of TNF protein] (PMID 15135313, 26335192)
- Ribavirin inhibits the reaction [Lipopolysaccharides results in increased secretion of TNF protein] (PMID 9722937)
- Ritonavir inhibits the reaction [Lipopolysaccharides results in increased secretion of TNF protein] (PMID 10551732, 15388451)
- Roflumilast inhibits the reaction [Lipopolysaccharides results in increased secretion of TNF protein] (PMID 21913898)
- roflumilast N-oxide inhibits the reaction [Lipopolysaccharides results in increased secretion of TNF protein] (PMID 21913898)
- Rolipram inhibits the reaction [Lipopolysaccharides results in increased expression of TNF protein] (PMID 8937731)
- Rosiglitazone inhibits the reaction [Lipopolysaccharides results in increased secretion of TNF protein] (PMID 12670479)
- Rutin inhibits the reaction [Lipopolysaccharides results in increased expression of TNF mRNA] (PMID 38555047)
- [S-(1,2-dichlorovinyl)cysteine co-treated with Lipopolysaccharides] results in increased expression of TNF mRNA (PMID 35811015)
- S-(1,2-dichlorovinyl)cysteine inhibits the reaction [Lipopolysaccharides results in increased expression of TNF mRNA] (PMID 35811015)
